Reaction: (+)-demethylpiperitol:tetrahydrofolate N-methylenetransferase
KEGG reaction R11956

## Equation
(+)-Demethylpiperitol + Tetrahydrofolate <=> (+)-Didemethylpinoresinol + 5,10-Methylenetetrahydrofolate

## Compounds
* Tetrahydrofolate (C00101, C19H23N7O6)
* 5,10-Methylenetetrahydrofolate (C00143, C20H23N7O6)
* (+)-Demethylpiperitol (C21801, C19H18O6)
* (+)-Didemethylpinoresinol (C21802)

## Substrate-product pairs
* Tetrahydrofolate / 5,10-Methylenetetrahydrofolate (RC00022)
* (+)-Demethylpiperitol / (+)-Didemethylpinoresinol (RC03518)

## Enzymes
* sesamin methylene transferase (EC 2.1.5.1)

## Orthologs
* sesamin methylene transferase (sesA, K22578)

## Cross-references
* RHEA: 52379
